# TIM3 (CD366)
Class: protein
Family: CD molecules; Other immune checkpoint proteins
Genes: human HAVCR2; mouse Havcr2; rat Havcr2

Ligands:
- sabatolimab (antibody, binding; pKd 9.1; monkey; PMID 36196369)
- sabatolimab (antibody, binding; pKd 9.8; human; PMID 36196369)
- sabatolimab (antibody, inhibition; pIC50 8.3; human; PMID 36196369)